# Putative ribose-phosphate pyrophosphokinase 2 (gene PRS2, UniProt Q8DZK4, HMDBP14177); also called RPPK 2, 5-phospho-D-ribosyl alpha-1-diphosphate 2, Phosphoribosyl diphosphate synthase 2, Phosphoribosyl pyrophosphate synthase 2, P-Rib-PP synthase 2, PRPP synthase 2, PRPPase 2

Organism: Streptococcus agalactiae 2603V/R
EC: 2.7.6.1
Specific function: Involved in the biosynthesis of the central metabolite phospho-alpha-D-ribosyl-1-pyrophosphate (PRPP) via the transfer of pyrophosphoryl group from ATP to 1-hydroxyl of ribose-5-phosphate (Rib-5-P).
Domains: Pribosyl_synth (PF14572), Pribosyltran_N (PF13793)

## Pathways
5-phospho-alpha-D-ribose 1-diphosphate biosynthesis; Biosynthesis of amino acids (map01230); Biosynthesis of secondary metabolites (map01110); Carbon metabolism (map01200); Microbial metabolism in diverse environments (map01120); Pentose phosphate pathway (map00030); Purine metabolism (map00230)

## Associated metabolites
ribose-5-phosphate

## Gene Ontology
Biological process: nucleotide biosynthetic process; nucleoside metabolic process; 5-phosphoribose 1-diphosphate biosynthetic process; ribonucleoside monophosphate biosynthetic process
Cellular component: cytoplasm
Molecular function: magnesium ion binding; ATP binding; kinase activity; ribose phosphate diphosphokinase activity

## References
PMID 12200547